L-proline biosynthesis in Staphylococcus haemolyticus (strain JCSC1435)

Class: Amino-acid biosynthesis

Sub-pathway: L-proline from L-glutamate 5-semialdehyde
Step 1 of 1: Pyrroline-5-carboxylate reductase, gene proC (SH1413), UniProt Q4L6K3, EC 1.5.1.2
  L-proline + NADP(+) = (S)-1-pyrroline-5-carboxylate + NADPH + 2 H(+) [RHEA:14109]
  L-proline + NAD(+) = (S)-1-pyrroline-5-carboxylate + NADH + 2 H(+) [RHEA:14105]
  Location: Cytoplasm
  Function: Catalyzes the reduction of 1-pyrroline-5-carboxylate (PCA) to L-proline.
  Evidence for the pathway: by sequence model
